Regulon: Rex1 regulon
Species: Thermotoga neapolitana DSM 4359
Database: RegPrecise 3
Biological process: Energy metabolism
Effector: NADH
Regulator family: Rex
Regulator locus tag: CTN_1066
Regulog: Rex1 - Thermotogales
Regulator type: Transcription factor
Regulation mode: repressor
Size: 7 genes in 1 operons
Method: comparative genomics reconstruction; positions are relative to the first gene's start codon

Regulated operons:
Operon TM1420-TM1421-TM1423-hydC-hydB-hydA-rex1
  Site: TTGTGAATACAGTAACAA at -101 (score 5.9)
  TM1420 (CTN_1072): Fe-hydrogenase, thioredoxin subunit, 2Fe-2S cluster binding protein
  TM1421 (CTN_1071): Fe-hydrogenase, 2Fe-2S iron-sulfur cluster binding protein
  TM1423 (CTN_1070): predicted protein serine/threonine phosphatase
  hydC (CTN_1069): Fe-hydrogenase, gamma subunit, FeS cluster containing
  hydB (CTN_1068): Fe-hydrogenase, beta subunit, FeS cluster, FMN, NAD(P)H dehydrogenase activity
  hydA (CTN_1067): Fe-hydrogenase, alpha subunit, FeS cluster, hydrogenase activity
  rex1 (CTN_1066): Redox sensitive transcriptional regulator paralog, Rex family
